2 reactions in ModelSEED biochemistry, ordered through shared intermediates.

1. rxn26330 | RXN0-5391.c | 2-trans,5-cis-tetradecadienoyl-CoA <=> 3,5-tetradecadienoyl-CoA | dG'0 0.0 +/- 0.0 kcal/mol (eQuilibrator)
2. rxn26329 | RXN0-5390.c | H2O + 3,5-tetradecadienoyl-CoA => CoA + H+ + 3,5-tetradecadienoate | EC 3.1.2.-; dG'0 -7.0 +/- 0.4 kcal/mol (eQuilibrator)

These steps belong to the MetaCyc pathway oleate β-oxidation (thioesterase-dependent, yeast).
Classes: Fatty Acid Degradation; Fatty Acid and Lipid Degradation; Degradation/Utilization/Assimilation
Contained in: oleate β-oxidation